A drug

## Properties
  Formula: C22H26FN3O4
  Exact mass: 415.1907
  Mol weight: 415.4579

## Efficacy
  Antianxiety

## Targets
  HTR1A
  ADRA1

## Pathways of the targets
  Neuroactive ligand-receptor interaction (hsa04080)
  Serotonergic synapse (hsa04726)

## Class
  Neuropsychiatric agent
  DG01483  5-HT1A-receptor agonist

Name of this drug: Flesinoxan (INN)
KEGG drug D02568

## Classification
  Drug groups > Neuropsychiatric agent > DG01483  5-HT1A-receptor agonist
  Target-based classification of drugs > G Protein-coupled receptors > Rhodopsin family > Adrenaline > ADRA1
  Target-based classification of drugs > G Protein-coupled receptors > Rhodopsin family > Serotonin > HTR1A

## Cross-references
  CAS: 98206-10-1
  PubChem: 17396739
  LigandBox: D02568
  NIKKAJI: J435.006E
